Reaction: 2-(4'-Chlorophenyl)-3,3-dichloropropenoate = p-chloroacetophenone
Not balanced or not checked.
Compounds:
- 2-(4'-Chlorophenyl)-3,3-dichloropropenoate (MNXM4963; keggC:C06646), C9H5Cl3O2, charge 0, SMILES O=C(O)C(C1=CC=C(Cl)C=C1)=C(Cl)Cl
- p-chloroacetophenone (MNXM6872; chebi:230611), C8H7ClO, charge 0, SMILES CC(=O)C1=CC=C(Cl)C=C1

The same reaction in each source database:
- KEGG: 2-(4'-Chlorophenyl)-3,3-dichloropropenoate <=> 4-Chloroacetophenone
- ModelSEED: 2-(4'-Chlorophenyl)-3,3-dichloropropenoate = 4-Chloroacetophenone

Names: R05480

Source identifiers: KEGG R05480, ModelSEED rxn03777
MetaNetX MNXR109622
